Transport (pathway) (part 2 of 3)

ModelSEED model template for Gram-negative bacteria, version 7. Each reaction is followed by the functional roles that bring it into a model.

Methyl sulfide [cytosol] <=> Methyl sulfide [extracellular] (rxn08359; universal)
H+ [extracellular] + Deoxyuridine [extracellular] <=> H+ [cytosol] + Deoxyuridine [cytosol] (rxn08376; conditional)
  requires: Nucleoside permease NupC OR Nucleoside permease nupG
Ethanol [cytosol] <=> Ethanol [extracellular] (rxn08428; spontaneous)
Fe+2 [cytosol] <=> Fe+2 [extracellular] (rxn08475; conditional)
  requires: Ferrous iron transport protein B OR Ferrous iron transporter FeoB OR Ferrous iron transport permease EfeU
H+ [extracellular] + Enterobactin [cytosol] <=> H+ [cytosol] + Enterobactin [extracellular] (rxn08508; conditional)
  requires: Enterobactin exporter EntS
H+ [extracellular] + fructoselysine [extracellular] <=> H+ [cytosol] + fructoselysine [cytosol] (rxn08533; conditional)
  requires: Fructoselysine/psicoselysine transporter FrlA
Phosphoenolpyruvate [cytosol] + D-Fructose [extracellular] => Pyruvate [cytosol] + D-fructose-6-phosphate [cytosol] (rxn08535; conditional)
  requires: PTS system, fructose- and mannose-inducible IIA component (EC 2.7.1.69) AND PTS system, fructose- and mannose-inducible IIC component (EC 2.7.1.69) AND PTS system, fructose- and mannose-inducible IID component AND PTS system, fructose- and mannose-inducible IIC component AND PTS system, fructose- and mannose-inducible IID component (EC 2.7.1.69) AND PTS system, fructose- and mannose-inducible IIB component (EC 2.7.1.69) AND PTS system, fructose- and mannose-inducible IIA component AND PTS system, fructose- and mannose-inducible IIB component
2 H+ [extracellular] + Fumarate [extracellular] <=> 2 H+ [cytosol] + Fumarate [cytosol] (rxn08542; conditional)
  requires: Aerobic C4-dicarboxylate transporter for fumarate, L-malate, D-malate, succunate, aspartate
H+ [extracellular] + D-Galactonate [extracellular] <=> H+ [cytosol] + D-Galactonate [cytosol] (rxn08578; conditional)
  requires: D-galactonate transporter
H2O [cytosol] + D-Glucose [cytosol] + Ubiquinone-8 [extracellular] => H+ [cytosol] + GLCN [cytosol] + Ubiquinol-8 [extracellular] (rxn08608; conditional)
  requires: Soluble aldose sugar dehydrogenase, PQQ-dependent (EC 1.1.5.-) OR Glucose dehydrogenase, PQQ-dependent (EC 1.1.5.2)
L-Glutamate [extracellular] + GABA [cytosol] <=> L-Glutamate [cytosol] + GABA [extracellular] (rxn08628; conditional)
  requires: Probable glutamate/gamma-aminobutyrate antiporter
Glycine [extracellular] + Na+ [extracellular] <=> Glycine [cytosol] + Na+ [cytosol] (rxn08661; conditional)
  requires: Na(+)-linked D-alanine glycine permease
H2S [cytosol] <=> H2S [extracellular] (rxn08689; spontaneous)
H2 [cytosol] <=> H2 [extracellular] (rxn08691; spontaneous)
H2O [cytosol] + ATP [cytosol] + Hg2+ [cytosol] => ADP [cytosol] + Phosphate [cytosol] + H+ [cytosol] + Hg2+ [extracellular] (rxn08715; conditional)
  requires: Lead, cadmium, zinc and mercury transporting ATPase (EC 3.6.3.3) (EC 3.6.3.5)
H+ [extracellular] + L-Homoserine [cytosol] => H+ [cytosol] + L-Homoserine [extracellular] (rxn08722; conditional)
  requires: Threonine/homoserine exporter RhtA
2 H+ [cytosol] + H2 [cytosol] + Ubiquinone-8 [cytosol] => 2 H+ [extracellular] + Ubiquinol-8 [cytosol] (rxn08734; conditional)
  requires: Uptake [NiFe] hydrogenase, large subunit HyaB (EC 1.12.99.6) AND Formate hydrogenlyase subunit 3 AND Formate hydrogenlyase subunit 4 AND Uptake hydrogenase large subunit (EC 1.12.99.6) AND Formate hydrogenlyase subunit 2 AND Formate hydrogenlyase subunit 6 AND Uptake [NiFe] hydrogenase, small subunit HyaA (EC 1.12.99.6) AND Formate hydrogenlyase subunit 5 AND Ni/Fe-hydrogenase 2 small subunit HybO (EC 1.12.99.6) AND Cytochrome d ubiquinol oxidase subunit I (EC 1.10.3.-) AND Formate hydrogenlyase subunit 7 AND Ni/Fe-hydrogenase 2 large subunit HybC (EC 1.12.99.6) AND Ni,Fe-hydrogenase III medium subunit AND Uptake hydrogenase small subunit precursor (EC 1.12.99.6) AND Formate hydrogenlyase complex 3 iron-sulfur protein AND Ni,Fe-hydrogenase I cytochrome b subunit
2 H+ [cytosol] + H2 [cytosol] + Menaquinone 8 [cytosol] <=> 2 H+ [extracellular] + Menaquinol 8 [cytosol] (rxn08735; conditional)
  requires: Uptake hydrogenase large subunit (EC 1.12.99.6) AND Uptake hydrogenase small subunit precursor (EC 1.12.99.6)
2 H+ [cytosol] + H2 [cytosol] + 2-Demethylmenaquinone 8 [cytosol] <=> 2 H+ [extracellular] + 2-Demethylmenaquinol 8 [cytosol] (rxn08736; conditional)
  requires: Uptake hydrogenase large subunit (EC 1.12.99.6) AND Uptake hydrogenase small subunit precursor (EC 1.12.99.6)
H+ [extracellular] + L-Idonate [extracellular] <=> H+ [cytosol] + L-Idonate [cytosol] (rxn08742; conditional)
  requires: L-idonate, D-gluconate, 5-keto-D-gluconate transporter
H2O [cytosol] + ATP [cytosol] + K+ [extracellular] => ADP [cytosol] + Phosphate [cytosol] + H+ [cytosol] + K+ [cytosol] (rxn08762; conditional)
  requires: Potassium-transporting ATPase B chain (EC 3.6.3.12) (TC 3.A.3.7.1) AND Potassium-transporting ATPase C chain (EC 3.6.3.12) (TC 3.A.3.7.1) AND Potassium-transporting ATPase A chain (EC 3.6.3.12) (TC 3.A.3.7.1)
H+ [extracellular] + LACT [extracellular] <=> H+ [cytosol] + LACT [cytosol] (rxn08781; conditional)
  requires: Lactose permease
L-Lysine [extracellular] + H+ [extracellular] <=> L-Lysine [cytosol] + H+ [cytosol] (rxn08854; conditional)
  requires: Lysine-specific permease
2 H+ [extracellular] + L-Malate [extracellular] <=> 2 H+ [cytosol] + L-Malate [cytosol] (rxn08865; conditional)
  requires: Aerobic C4-dicarboxylate transporter for fumarate, L-malate, D-malate, succunate, aspartate
H2O [cytosol] + ATP [cytosol] + Maltohexaose [extracellular] => ADP [cytosol] + Phosphate [cytosol] + H+ [cytosol] + Maltohexaose [cytosol] (rxn08869; conditional)
  requires: Maltoporin (maltose/maltodextrin high-affinity receptor, phage lambda receptor protein) AND Maltose/maltodextrin ABC transporter, substrate binding periplasmic protein MalE AND Maltose/maltodextrin ABC transporter, permease protein MalF AND Maltose/maltodextrin ABC transporter, permease protein MalG AND Maltose/maltodextrin transport ATP-binding protein MalK (EC 3.6.3.19)
2 Phosphate [cytosol] + D-mannose-6-phosphate [extracellular] <=> 2 Phosphate [extracellular] + D-mannose-6-phosphate [cytosol] (rxn08879; conditional)
  requires: Hexose phosphate transport protein UhpT
Phosphoenolpyruvate [cytosol] + alpha-Mannosylglycerate [extracellular] + H+ [cytosol] => Pyruvate [cytosol] + 2(alpha-D-Mannosyl-6-phosphate)-D-glycerate [cytosol] (rxn08882; conditional)
  requires: PTS system, 2-O-alpha-mannosyl-D-glycerate-specific IIA component AND PTS system, 2-O-alpha-mannosyl-D-glycerate-specific IIA component (EC 2.7.1.195) AND PTS system, 2-O-alpha-mannosyl-D-glycerate-specific IIB component AND PTS system, 2-O-alpha-mannosyl-D-glycerate-specific IIB component (EC 2.7.1.195) AND PTS system, 2-O-alpha-mannosyl-D-glycerate-specific IIC component
Nitrous oxide [cytosol] <=> Nitrous oxide [extracellular] (rxn08966; spontaneous)
Nicotinamide ribonucleotide [extracellular] <=> Nicotinamide ribonucleotide [cytosol] (rxn08995; conditional)
  requires: Ribosyl nicotinamide transporter, PnuC-like
Nitrite [cytosol] <=> Nitrite [extracellular] (rxn08999; conditional)
  requires: Nitrite extrusion protein NarK
H+ [extracellular] + Nitrate [cytosol] + Ubiquinol-8 [cytosol] => H2O [cytosol] + Nitrite [cytosol] + Ubiquinone-8 [cytosol] + H+ [cytosol] (rxn09001; conditional)
  requires: Assimilatory nitrate reductase large subunit (EC:1.7.99.4) AND Ferredoxin-type protein NapG (periplasmic nitrate reductase) AND Respiratory nitrate reductase beta chain (EC 1.7.99.4) AND Respiratory nitrate reductase gamma chain (EC 1.7.99.4) AND Respiratory nitrate reductase subunit, conjectural (EC 1.7.99.4) AND Polyferredoxin NapH (periplasmic nitrate reductase) AND Cytochrome c-type protein NapC AND Respiratory nitrate reductase delta chain (EC 1.7.99.4) AND Periplasmic nitrate reductase (EC 1.7.99.4) AND Respiratory nitrate reductase alpha chain (EC 1.7.99.4)
H+ [extracellular] + Nitrate [cytosol] + Menaquinol 8 [cytosol] => H2O [cytosol] + Nitrite [cytosol] + Menaquinone 8 [cytosol] + H+ [cytosol] (rxn09003; conditional)
  requires: Respiratory nitrate reductase beta chain (EC 1.7.99.4) AND Respiratory nitrate reductase gamma chain (EC 1.7.99.4) AND Respiratory nitrate reductase delta chain (EC 1.7.99.4) AND Assimilatory nitrate reductase large subunit (EC:1.7.99.4) AND Periplasmic nitrate reductase (EC 1.7.99.4) AND Respiratory nitrate reductase alpha chain (EC 1.7.99.4)
Nitrite [cytosol] + Nitrate [extracellular] <=> Nitrite [extracellular] + Nitrate [cytosol] (rxn09004; conditional)
  requires: Nitrate/nitrite transporter OR Nitrate/nitrite transporter NarK OR Nitrate/nitrite transporter NarK/U OR Nitrate/nitrite transporter NarT OR Nitrate/nitrite transporter NarU OR Nitrate/nitrite transporter NarK/U 1 OR Nitrate/nitrite transporter CHU_1319, NarK/U family OR Uncharacterized MFS-type transporter MSMEG_0433, NarK/U family
NO [cytosol] <=> NO [extracellular] (rxn09008; spontaneous)
Ornithine [extracellular] <=> Ornithine [cytosol] (rxn09048; conditional)
  requires: Ornithine transporter
PAN [extracellular] + Na+ [extracellular] <=> PAN [cytosol] + Na+ [cytosol] (rxn09165; conditional)
  requires: Pantothenate:Na+ symporter (TC 2.A.21.1.1)
Propionate [extracellular] + Na+ [extracellular] <=> Propionate [cytosol] + Na+ [cytosol] (rxn09171; conditional)
  requires: Proline/sodium symporter PutP (TC 2.A.21.2.1)
H+ [extracellular] + Phenylpropanoate [extracellular] <=> H+ [cytosol] + Phenylpropanoate [cytosol] (rxn09182; conditional)
  requires: Probable 3-phenylpropionic acid transporter
L-Proline [extracellular] <=> L-Proline [cytosol] (rxn09193; conditional)
  requires: L-Proline/Glycine betaine transporter ProP
H+ [extracellular] + psicoselysine [extracellular] <=> H+ [cytosol] + psicoselysine [cytosol] (rxn09195; conditional)
  requires: Fructoselysine/psicoselysine transporter FrlA
Ornithine [cytosol] + Putrescine [extracellular] <=> Ornithine [extracellular] + Putrescine [cytosol] (rxn09214; conditional)
  requires: Putrescine/proton symporter, putrescine/ornithine antiporter PotE
Phosphoenolpyruvate [cytosol] + Sorbitol [extracellular] => Pyruvate [cytosol] + D-glucitol 6-phosphate [cytosol] (rxn09242; conditional)
  requires: PTS system, glucitol/sorbitol-specific IIB component (EC 2.7.1.198) AND PTS system, glucitol/sorbitol-specific IIC component (EC 2.7.1.69) AND PTS system, glucitol/sorbitol-specific IIA component AND PTS system, glucitol/sorbitol-specific IIC component AND PTS system, glucitol/sorbitol-specific IIC component 2 AND PTS system, glucitol/sorbitol-specific IIA component (EC 2.7.1.198) AND PTS system, glucitol/sorbitol-specific IIB component and second of two IIC components (EC 2.7.1.69) AND PTS system, glucitol/sorbitol-specific IIA component (EC 2.7.1.69)
H+ [extracellular] + Shikimate [extracellular] <=> H+ [cytosol] + Shikimate [cytosol] (rxn09256; conditional)
  requires: Shikimate transporter
Sulfite [cytosol] <=> Sulfite [extracellular] (rxn09260; universal)
H+ [extracellular] + L-Threonine [cytosol] => H+ [cytosol] + L-Threonine [extracellular] (rxn09304; conditional)
  requires: Threonine/homoserine exporter RhtA
H+ [extracellular] + (CH3)3NO [extracellular] + Menaquinol 8 [cytosol] => H2O [extracellular] + (CH3)3N [extracellular] + Menaquinone 8 [cytosol] (rxn09314; conditional)
  requires: Cytochrome c-type protein TorC OR Trimethylamine-N-oxide reductase (EC 1.6.6.9) OR Cytochrome c-type protein TorY OR Trimethylamine-N-oxide reductase associated c-type cytochrome, TorY OR Trimethylamine-N-oxide reductase associated c-type cytochrome, TorC
H+ [cytosol] + (CH3)3NO [cytosol] + 2-Demethylmenaquinol 8 [extracellular] => H2O [cytosol] + (CH3)3N [cytosol] + 2-Demethylmenaquinone 8 [extracellular] (rxn09316; conditional)
  requires: Cytochrome c-type protein TorC OR Trimethylamine-N-oxide reductase (EC 1.6.6.9) OR Cytochrome c-type protein TorY
(CH3)3N [cytosol] <=> (CH3)3N [extracellular] (rxn09318; conditional)
  requires: Trimethylamine permease
H2S2O3 [cytosol] <=> H2S2O3 [extracellular] (rxn09330; universal)
H2O [cytosol] + ATP [cytosol] + tungstate [extracellular] => ADP [cytosol] + Phosphate [cytosol] + H+ [cytosol] + tungstate [cytosol] (rxn09333; conditional)
  requires: Tungstate ABC transporter, substrate-binding protein WtpA AND Tungstate ABC transporter, ATP-binding protein AND Tungstate ABC transporter, substrate-binding protein AND Tungstate ABC transporter, ATP-binding protein WtpC AND Tungstate ABC transporter, permease protein WtpB AND Tungstate ABC transporter, permease protein AND Tungstate ABC transporter, periplasmic substrate-binding protein WtpA
H2O [cytosol] + ATP [cytosol] + Zn2+ [cytosol] => ADP [cytosol] + Phosphate [cytosol] + Zn2+ [extracellular] + H+ [cytosol] (rxn09388; conditional)
  requires: Cadmium, zinc and cobalt-transporting P-type ATPase (EC 3.6.3.3) (EC 3.6.3.5)
Zymosterol [extracellular] <=> Zymosterol [cytosol] (rxn09649; gapfilling)
Xylitol [extracellular] <=> Xylitol [cytosol] (rxn09651; gapfilling)
2 H+ [extracellular] + Urea [extracellular] <=> 2 H+ [cytosol] + Urea [cytosol] (rxn09653; gapfilling)
H+ [extracellular] + TRHL [extracellular] <=> H+ [cytosol] + TRHL [cytosol] (rxn09655; gapfilling)
H+ [extracellular] + Sucrose [extracellular] <=> H+ [cytosol] + Sucrose [cytosol] (rxn09658; gapfilling)
Spermine [extracellular] <=> Spermine [cytosol] (rxn09659; gapfilling)
H+ [extracellular] + Spermidine [extracellular] <=> H+ [cytosol] + Spermidine [cytosol] (rxn09660; gapfilling)
H+ [extracellular] + D-Ribose [extracellular] <=> H+ [cytosol] + D-Ribose [cytosol] (rxn09663; gapfilling)
Adenosine 3-5-bisphosphate [extracellular] <=> Adenosine 3-5-bisphosphate [cytosol] (rxn09665; gapfilling)
octadecynoate [extracellular] <=> octadecynoate [cytosol] (rxn09667; gapfilling)
H+ [extracellular] + Nicotinamide ribonucleotide [extracellular] <=> H+ [cytosol] + Nicotinamide ribonucleotide [cytosol] (rxn09670; gapfilling)
L-Methionine [extracellular] + H+ [extracellular] <=> L-Methionine [cytosol] + H+ [cytosol] (rxn09672; gapfilling)
H+ [extracellular] + Maltose [extracellular] <=> H+ [cytosol] + Maltose [cytosol] (rxn09673; gapfilling)
L-Glutamine [extracellular] + H+ [extracellular] <=> L-Glutamine [cytosol] + H+ [cytosol] (rxn09678; gapfilling)
Glycolaldehyde [extracellular] <=> Glycolaldehyde [cytosol] (rxn09680; gapfilling)
H+ [extracellular] + D-Fructose [extracellular] <=> H+ [cytosol] + D-Fructose [cytosol] (rxn09681; gapfilling)
TTP [extracellular] <=> TTP [cytosol] (rxn09686; gapfilling)
H+ [extracellular] + 7-8-Diaminononanoate [extracellular] <=> H+ [cytosol] + 7-8-Diaminononanoate [cytosol] (rxn09689; gapfilling)
H+ [extracellular] + L-Cysteine [extracellular] <=> H+ [cytosol] + L-Cysteine [cytosol] (rxn09690; gapfilling)
H+ [extracellular] + BIOT [extracellular] <=> H+ [cytosol] + BIOT [cytosol] (rxn09693; gapfilling)
Allantoate [extracellular] <=> Allantoate [cytosol] (rxn09697; gapfilling)
H+ [extracellular] + 8-Amino-7-oxononanoate [extracellular] <=> H+ [cytosol] + 8-Amino-7-oxononanoate [cytosol] (rxn09701; gapfilling)
H+ [extracellular] + 5-Aminolevulinate [extracellular] <=> H+ [cytosol] + 5-Aminolevulinate [cytosol] (rxn09702; gapfilling)
0.5 O2 [cytosol] + 2 H+ [cytosol] + mql7 [cytosol] => H2O [cytosol] + 2 H+ [extracellular] + Menaquinone 7 [cytosol] (rxn10045; gapfilling)
H2O [cytosol] + ATP [cytosol] + Stachydrine [extracellular] => ADP [cytosol] + Phosphate [cytosol] + H+ [cytosol] + Stachydrine [cytosol] (rxn10073; gapfilling)
Formate [cytosol] + 3 H+ [cytosol] + Menaquinone 8 [cytosol] => CO2 [cytosol] + 2 H+ [extracellular] + Menaquinol 8 [cytosol] (rxn10115; gapfilling)
DMSO [cytosol] + Menaquinol 8 [extracellular] <=> H2O [cytosol] + Methyl sulfide [cytosol] + Menaquinone 8 [extracellular] (rxn10129; gapfilling)
H2O [cytosol] + ATP [cytosol] + L-Cystine [extracellular] => ADP [cytosol] + Phosphate [cytosol] + H+ [cytosol] + L-Cystine [cytosol] (rxn10415; conditional)
  requires: L-cystine ABC transporter, substrate-binding protein TcyK AND L-cystine ABC transporter (wide substrate range), substrate-binding protein FliY AND L-cystine ABC transporter, substrate-binding protein TcyA / L-cystine ABC transporter, permease protein TcyB AND L-Cystine ABC transporter, periplasmic cystine-binding protein TcyJ AND L-Cystine ABC transporter, periplasmic cystine-binding protein TcyK AND Cystine ABC transporter, permease protein AND L-Cystine ABC transporter, periplasmic cystine-binding protein TcyA AND L-Cystine ABC transporter, permease protein TcyB AND L-cystine ABC transporter, substrate-binding protein TcyA AND L-Cystine ABC transporter, permease protein TcyM AND L-Cystine ABC transporter, permease protein TcyL AND L-Cystine ABC transporter, periplasmic cystine-binding protein AND Cystine ABC transporter, ATP-binding protein AND L-cystine ABC transporter, substrate-binding protein TcyJ AND L-Cystine ABC transporter, ATP-binding protein TcyN AND L-cystine ABC transporter (wide substrate range), permease protein YecS AND Cystine ABC transporter, periplasmic cystine-binding protein FliY AND L-Cystine ABC transporter, ATP-binding protein TcyC AND Cystine ABC transporter, substrate-binding protein AND L-cystine ABC transporter (wide substrate range), ATP-binding protein YecC
H+ [extracellular] + ABEE [extracellular] <=> H+ [cytosol] + ABEE [cytosol] (rxn10421; gapfilling)
H+ [extracellular] + ACTN [extracellular] <=> H+ [cytosol] + ACTN [cytosol] (rxn10426; gapfilling)
H+ [extracellular] + ALCTT [extracellular] <=> H+ [cytosol] + ALCTT [cytosol] (rxn10438; gapfilling)
H2O [cytosol] + ATP [cytosol] + Ca2+ [extracellular] => ADP [cytosol] + Phosphate [cytosol] + Ca2+ [cytosol] + H+ [cytosol] (rxn10447; gapfilling)
H2O [cytosol] + ATP [cytosol] + Cob(I)alamin-HBI [extracellular] => ADP [cytosol] + Phosphate [cytosol] + H+ [cytosol] + Cob(I)alamin-HBI [cytosol] (rxn10450; gapfilling)
H2O [cytosol] + ATP [cytosol] + Cd2+ [extracellular] => ADP [cytosol] + Phosphate [cytosol] + H+ [cytosol] + Cd2+ [cytosol] (rxn10453; gapfilling)
MTTL [extracellular] <=> MTTL [cytosol] (rxn10470; universal)
Methane [extracellular] <=> Methane [cytosol] (rxn10471; spontaneous)
CO [cytosol] <=> CO [extracellular] (rxn10480; gapfilling)
H+ [extracellular] + (CH3)2NH [extracellular] <=> H+ [cytosol] + (CH3)2NH [cytosol] (rxn10497; gapfilling)
1.8 H+ [cytosol] + H2 [extracellular] + methanophenazine (oxidized) [cytosol] => 1.8 H+ [extracellular] + methanophenazine (reduced) [cytosol] (rxn10517; gapfilling)
H2O [cytosol] + ATP [cytosol] + K+ [extracellular] => ADP [cytosol] + Phosphate [cytosol] + H+ [extracellular] + K+ [cytosol] (rxn10558; gapfilling)
H+ [extracellular] + 4-Hydroxyphenylacetate [extracellular] <=> H+ [cytosol] + 4-Hydroxyphenylacetate [cytosol] (rxn10559; gapfilling)
H+ [cytosol] + Indoleacetate [cytosol] <=> H+ [extracellular] + Indoleacetate [extracellular] (rxn10560; gapfilling)
Methanol [extracellular] <=> Methanol [cytosol] (rxn10570; spontaneous)
H+ [extracellular] + monomethylamine [extracellular] <=> H+ [cytosol] + monomethylamine [cytosol] (rxn10573; gapfilling)
1.7 Na+ [cytosol] + CoM [cytosol] + N5-methyl-tetrahydrosarcinapterin [cytosol] <=> 1.7 Na+ [extracellular] + Methyl CoM [cytosol] + tetrahydrosarcinapterin [cytosol] (rxn10576; gapfilling)
N2 [extracellular] => N2 [cytosol] (rxn10577; spontaneous)
H2O [cytosol] + ATP [cytosol] + K+ [extracellular] + Na+ [cytosol] => ADP [cytosol] + Phosphate [cytosol] + H+ [cytosol] + K+ [cytosol] + Na+ [extracellular] (rxn10578; gapfilling)
H+ [extracellular] + PACT [extracellular] <=> H+ [cytosol] + PACT [cytosol] (rxn10587; gapfilling)
H+ [extracellular] + Sulfite [extracellular] <=> H+ [cytosol] + Sulfite [cytosol] (rxn10604; gapfilling)
S [extracellular] <=> S [cytosol] (rxn10605; gapfilling)
H+ [extracellular] + (CH3)3N [extracellular] <=> H+ [cytosol] + (CH3)3N [cytosol] (rxn10614; gapfilling)
unknown degradation product of cbl1 for adocbl-HBI synthesis [extracellular] <=> unknown degradation product of cbl1 for adocbl-HBI synthesis [cytosol] (rxn10616; gapfilling)
unknown riboflavin degradation product [extracellular] <=> unknown riboflavin degradation product [cytosol] (rxn10617; gapfilling)
2 Cytochrome c3+ [extracellular] + QH2 [extracellular] <=> 2 H+ [cytosol] + 2 Cytochrome c2+ [extracellular] + Q [extracellular] (rxn10811; gapfilling)
H+ [extracellular] + L-Lactate [cytosol] <=> H+ [cytosol] + L-Lactate [extracellular] (rxn10818; gapfilling)
phenol palmitic acid [extracellular] <=> phenol palmitic acid [cytosol] (rxn10819; gapfilling)
K+ [cytosol] + Na+ [extracellular] <=> K+ [extracellular] + Na+ [cytosol] (rxn10820; gapfilling)
H2O [cytosol] + ATP [cytosol] + D-Arabinose [extracellular] => ADP [cytosol] + Phosphate [cytosol] + H+ [cytosol] + D-Arabinose [cytosol] (rxn10822; gapfilling)
phenol phthiocerol dimycocerosate (Mtb) [cytosol] <=> phenol phthiocerol dimycocerosate (Mtb) [extracellular] (rxn10825; gapfilling)
H2CO3 [extracellular] <=> H2CO3 [cytosol] (rxn10826; gapfilling)
bimane [cytosol] <=> bimane [extracellular] (rxn10830; gapfilling)
H2O [cytosol] + ATP [cytosol] + Maltoheptaose [extracellular] => ADP [cytosol] + Phosphate [cytosol] + H+ [cytosol] + Maltoheptaose [cytosol] (rxn10833; gapfilling)
acetyl-cystine-bimane [cytosol] <=> acetyl-cystine-bimane [extracellular] (rxn10835; gapfilling)
Propionate [extracellular] <=> Propionate [cytosol] (rxn10836; gapfilling)
phthiocerol dimycocerosate A (Mtb) [cytosol] <=> phthiocerol dimycocerosate A (Mtb) [extracellular] (rxn10837; gapfilling)
H2O [cytosol] + ATP [cytosol] + TRHL [extracellular] => ADP [cytosol] + Phosphate [cytosol] + H+ [cytosol] + TRHL [cytosol] (rxn10839; gapfilling)
  requires: Trehalose ABC transporter, permease component 2 AND Trehalose ABC transporter, permease protein AND Trehalose ABC transporter, permease component 1 AND Trehalose ABC transporter, substrate-binding protein AND Trehalose/maltose ABC transporter, substrate binding periplasmic protein AND Trehalose ABC transporter, ATP-binding protein
H2O [cytosol] + ATP [cytosol] + Citrate [extracellular] => ADP [cytosol] + Phosphate [cytosol] + H+ [cytosol] + Citrate [cytosol] (rxn10842; gapfilling)
Nicotinamide [extracellular] <=> Nicotinamide [cytosol] (rxn10867; gapfilling)
H2O [cytosol] + ATP [cytosol] + L-Serine [extracellular] => ADP [cytosol] + Phosphate [cytosol] + L-Serine [cytosol] + H+ [cytosol] (rxn10883; gapfilling)
H+ [extracellular] + Fumarate [cytosol] <=> H+ [cytosol] + Fumarate [extracellular] (rxn10901; gapfilling)
NADPH [cytosol] + 3 H+ [cytosol] + Menaquinone6 [cytosol] <=> NADP [cytosol] + 2 H+ [extracellular] + Menaquinol6 [cytosol] (rxn10910; gapfilling)
Acetamide [extracellular] <=> Acetamide [cytosol] (rxn10936; gapfilling)
Acrylamide [extracellular] <=> Acrylamide [cytosol] (rxn10941; gapfilling)
2 H+ [cytosol] + H2 [extracellular] + Menaquinone6 [cytosol] => 2 H+ [extracellular] + Menaquinol6 [cytosol] (rxn10968; gapfilling)
H+ [extracellular] + Nitrate [cytosol] <=> H+ [cytosol] + Nitrate [extracellular] (rxn10977; gapfilling)
H+ [extracellular] + Orotate [extracellular] <=> H+ [cytosol] + Orotate [cytosol] (rxn10978; gapfilling)
Pimelate [extracellular] <=> Pimelate [cytosol] (rxn10979; gapfilling)
2 H+ [cytosol] + 2 Cytochrome c3+ [cytosol] + Menaquinol6 [cytosol] <=> 4 H+ [extracellular] + 2 Cytochrome c2+ [cytosol] + Menaquinone6 [cytosol] (rxn10990; gapfilling)
Ca2+ [extracellular] + Citrate [extracellular] <=> Ca2+ [cytosol] + Citrate [cytosol] (rxn11077; gapfilling)
Citrate [extracellular] + Mg [extracellular] <=> Citrate [cytosol] + Mg [cytosol] (rxn11078; gapfilling)
H+ [extracellular] + Lactate [extracellular] <=> H+ [cytosol] + Lactate [cytosol] (rxn11116; gapfilling)
2 H+ [extracellular] + L-Malate [extracellular] + Na+ [cytosol] + Lactate [cytosol] <=> 2 H+ [cytosol] + L-Malate [cytosol] + Na+ [extracellular] + Lactate [extracellular] (rxn11137; gapfilling)
H+ [extracellular] + DPEP [extracellular] <=> H+ [cytosol] + DPEP [cytosol] (rxn11229; gapfilling)
H+ [extracellular] + TPEP [extracellular] <=> H+ [cytosol] + TPEP [cytosol] (rxn11230; gapfilling)
ACTN [cytosol] <=> ACTN [extracellular] (rxn11319; gapfilling)
ALCTT [cytosol] <=> ALCTT [extracellular] (rxn11320; gapfilling)
BDOH [cytosol] <=> BDOH [extracellular] (rxn11322; spontaneous)
H+ [extracellular] + Cysteine [extracellular] <=> H+ [cytosol] + L-Cysteine [cytosol] (rxn11324; gapfilling)
DTYL [cytosol] <=> DTYL [extracellular] (rxn11325; gapfilling)
HPL [cytosol] <=> HPL [extracellular] (rxn11329; gapfilling)
H+ [extracellular] + Nicotinamide [extracellular] <=> H+ [cytosol] + Nicotinamide [cytosol] (rxn11334; gapfilling)
PACT [cytosol] <=> PACT [extracellular] (rxn11336; gapfilling)
PLCT [cytosol] <=> PLCT [extracellular] (rxn11338; gapfilling)
Phosphoenolpyruvate [cytosol] + Galactose [extracellular] <=> Pyruvate [cytosol] + 6-Phospho-D-galactose [cytosol] (rxn11342; gapfilling)
  requires: PTS system, galactose-specific IIA component (EC 2.7.1.204) AND PTS system, galactose-specific IIC component AND PTS system, galactose-specific IIB component (EC 2.7.1.204) AND PTS system, galactose-specific IIB component (EC 2.7.1.69) AND PTS system, galactose-specific IIC component (EC 2.7.1.69) AND PTS system, galactose-specific IIA component (EC 2.7.1.69)
Butyrate [extracellular] <=> Butyrate [cytosol] (rxn11382; gapfilling)
H+ [extracellular] + N-Acetyl-D-chondrosamine [extracellular] <=> H+ [cytosol] + N-Acetyl-D-chondrosamine [cytosol] (rxn11396; gapfilling)
H+ [extracellular] + beta-Methylglucoside [extracellular] <=> H+ [cytosol] + beta-Methylglucoside [cytosol] (rxn11397; gapfilling)
2 H+ [extracellular] + meso-Tartrate [extracellular] <=> 2 H+ [cytosol] + meso-Tartrate [cytosol] (rxn11398; gapfilling)
H+ [extracellular] + L-Gulonolactone [extracellular] <=> H+ [cytosol] + L-Gulonolactone [cytosol] (rxn11399; gapfilling)
H+ [extracellular] + 2',3'-Cyclic AMP [extracellular] <=> H+ [cytosol] + 2',3'-Cyclic AMP [cytosol] (rxn11400; gapfilling)
H+ [extracellular] + 2',3'-Cyclic CMP [extracellular] <=> H+ [cytosol] + 2',3'-Cyclic CMP [cytosol] (rxn11401; gapfilling)
H+ [extracellular] + 2',3'-Cyclic UMP [extracellular] <=> H+ [cytosol] + 2',3'-Cyclic UMP [cytosol] (rxn11402; gapfilling)
H+ [extracellular] + Uridine 2'-phosphate [extracellular] <=> H+ [cytosol] + Uridine 2'-phosphate [cytosol] (rxn11403; gapfilling)
H+ [extracellular] + Methyl beta-D-galactoside [extracellular] <=> H+ [cytosol] + Methyl beta-D-galactoside [cytosol] (rxn11404; gapfilling)
2 H+ [extracellular] + N-Carbamyl-L-glutamate [extracellular] <=> 2 H+ [cytosol] + N-Carbamyl-L-glutamate [cytosol] (rxn11406; gapfilling)
H+ [extracellular] + L-Threonine phosphate [extracellular] <=> H+ [cytosol] + L-Threonine phosphate [cytosol] (rxn11407; gapfilling)
4-Hydroxy-benzylalcohol [extracellular] <=> 4-Hydroxy-benzylalcohol [cytosol] (rxn12376; gapfilling)
Anthranilate [extracellular] <=> Anthranilate [cytosol] (rxn12383; gapfilling)
Phenylcarbinol [extracellular] <=> Phenylcarbinol [cytosol] (rxn12384; gapfilling)
SALC [extracellular] <=> SALC [cytosol] (rxn12401; gapfilling)
Octane [extracellular] <=> Octane [cytosol] (rxn12402; gapfilling)
D-Aspartate [extracellular] <=> D-Aspartate [cytosol] (rxn12404; gapfilling)
4-Guanidinobutanoate [extracellular] <=> 4-Guanidinobutanoate [cytosol] (rxn12407; gapfilling)
benzylacetate [extracellular] <=> benzylacetate [cytosol] (rxn12408; gapfilling)
ethylsalicylate [extracellular] <=> ethylsalicylate [cytosol] (rxn12409; gapfilling)
Aspirin [extracellular] <=> Aspirin [cytosol] (rxn12410; gapfilling)
4-hydroxybenzylacetate [extracellular] <=> 4-hydroxybenzylacetate [cytosol] (rxn12411; gapfilling)
Dihydrocaffeic acid [extracellular] <=> Dihydrocaffeic acid [cytosol] (rxn12412; gapfilling)
Fe [extracellular] <=> Fe [cytosol] (rxn12420; gapfilling)
H2O [cytosol] + ATP [cytosol] + Toluol [extracellular] => ADP [cytosol] + Phosphate [cytosol] + H+ [cytosol] + Toluol [cytosol] (rxn12443; gapfilling)
2 H+ [extracellular] + Carbamoylphosphate [extracellular] <=> 2 H+ [cytosol] + Carbamoylphosphate [cytosol] (rxn12519; gapfilling)
H+ [extracellular] + D-Allose [extracellular] <=> H+ [cytosol] + D-Allose [cytosol] (rxn12520; gapfilling)
H+ [extracellular] + D-Threonine [extracellular] <=> H+ [cytosol] + D-Threonine [cytosol] (rxn12521; gapfilling)
H+ [extracellular] + 2-Oxobutyrate [extracellular] <=> H+ [cytosol] + 2-Oxobutyrate [cytosol] (rxn12522; gapfilling)
H+ [extracellular] + ala-L-glu-L [extracellular] <=> H+ [cytosol] + ala-L-glu-L [cytosol] (rxn12523; gapfilling)
H+ [extracellular] + alpha-Methyl-D-glucoside [extracellular] <=> H+ [cytosol] + alpha-Methyl-D-glucoside [cytosol] (rxn12524; gapfilling)
H+ [extracellular] + MEK [extracellular] <=> H+ [cytosol] + MEK [cytosol] (rxn12525; gapfilling)
H+ [cytosol] + GLUM [extracellular] <=> H+ [extracellular] + GLUM [cytosol] (rxn12526; gapfilling)
H+ [cytosol] + Lanthionine [extracellular] <=> H+ [extracellular] + Lanthionine [cytosol] (rxn12527; gapfilling)
H+ [extracellular] + Acetylcysteine [extracellular] <=> H+ [cytosol] + Acetylcysteine [cytosol] (rxn12528; gapfilling)
H+ [extracellular] + Glycerol [extracellular] <=> H+ [cytosol] + Glycerol [cytosol] (rxn12529; gapfilling)
  requires: glycerol:H+ symporter Gup1 OR Glycerol proton symporter of the plasma membrane OR Glycerol proton symporter of the plasma membrane, subject to glucose-induced inactivation OR glycerol:H+ symporter, variant OR glucose-inactivated glycerol proton symporter STL1
H+ [extracellular] + D-Aspartate [extracellular] <=> H+ [cytosol] + D-Aspartate [cytosol] (rxn12530; gapfilling)
H+ [extracellular] + D-Methionine [extracellular] <=> H+ [cytosol] + D-Methionine [cytosol] (rxn12531; gapfilling)
H+ [extracellular] + Xylitol [extracellular] <=> H+ [cytosol] + Xylitol [cytosol] (rxn12532; gapfilling)
H+ [cytosol] + Phenethylamine [extracellular] <=> H+ [extracellular] + Phenethylamine [cytosol] (rxn12533; gapfilling)
H+ [extracellular] + Djenkolate [extracellular] <=> H+ [cytosol] + Djenkolate [cytosol] (rxn12534; gapfilling)
H+ [extracellular] + Isethionate [extracellular] <=> H+ [cytosol] + Isethionate [cytosol] (rxn12535; gapfilling)
H+ [extracellular] + sorbate [extracellular] <=> H+ [cytosol] + sorbate [cytosol] (rxn12536; gapfilling)
H+ [extracellular] + D-fructose-6-phosphate [extracellular] <=> H+ [cytosol] + D-fructose-6-phosphate [cytosol] (rxn12537; gapfilling)
H+ [extracellular] + Tween 80 [extracellular] <=> H+ [cytosol] + Tween 80 [cytosol] (rxn12538; gapfilling)
H+ [extracellular] + Salicin [extracellular] <=> H+ [cytosol] + Salicin [cytosol] (rxn12540; gapfilling)
H+ [extracellular] + Ethionine [extracellular] <=> H+ [cytosol] + Ethionine [cytosol] (rxn12541; gapfilling)
H+ [extracellular] + gly-asn-L [extracellular] <=> H+ [cytosol] + gly-asn-L [cytosol] (rxn12542; gapfilling)
2 H+ [extracellular] + sebacate [extracellular] <=> 2 H+ [cytosol] + sebacate [cytosol] (rxn12543; gapfilling)
H+ [extracellular] + met-L-ala-L [extracellular] <=> H+ [cytosol] + met-L-ala-L [cytosol] (rxn12544; gapfilling)
3 H+ [extracellular] + 3-Oxalomalate [extracellular] <=> 3 H+ [cytosol] + 3-Oxalomalate [cytosol] (rxn12545; gapfilling)
H+ [extracellular] + Lactitol dihydrate [extracellular] <=> H+ [cytosol] + Lactitol dihydrate [cytosol] (rxn12546; gapfilling)
H+ [extracellular] + 2',3'-Cyclic GMP [extracellular] <=> H+ [cytosol] + 2',3'-Cyclic GMP [cytosol] (rxn12547; gapfilling)
H+ [extracellular] + Amylotriose [extracellular] <=> H+ [cytosol] + Amylotriose [cytosol] (rxn12548; gapfilling)
H+ [extracellular] + 4-Hydroxybenzoate [extracellular] <=> H+ [cytosol] + 4-Hydroxybenzoate [cytosol] (rxn12549; gapfilling)
  requires: 4-hydroxybenzoate transporter
H+ [extracellular] + 2-Oxovalerate [extracellular] <=> H+ [cytosol] + 2-Oxovalerate [cytosol] (rxn12550; gapfilling)
H+ [extracellular] + D-Lyxitol [extracellular] <=> H+ [cytosol] + D-Lyxitol [cytosol] (rxn12551; gapfilling)
H+ [extracellular] + Gly-Met [extracellular] <=> H+ [cytosol] + Gly-Met [cytosol] (rxn12552; gapfilling)
H+ [extracellular] + Glycerone [extracellular] <=> H+ [cytosol] + Glycerone [cytosol] (rxn12553; gapfilling)
H+ [extracellular] + Taurine [extracellular] <=> H+ [cytosol] + Taurine [cytosol] (rxn12554; gapfilling)
H+ [extracellular] + Gly-Gln [extracellular] <=> H+ [cytosol] + Gly-Gln [cytosol] (rxn12555; gapfilling)
H+ [extracellular] + Decanoate [extracellular] <=> H+ [cytosol] + Decanoate [cytosol] (rxn12556; gapfilling)
2 H+ [extracellular] + S-Citramalate [extracellular] <=> 2 H+ [cytosol] + S-Citramalate [cytosol] (rxn12557; gapfilling)
2 H+ [extracellular] + Ala-Leu [extracellular] <=> 2 H+ [cytosol] + Ala-Leu [cytosol] (rxn12558; gapfilling)